SynGO synapse annotation of Chmp2b
Organism: Rattus norvegicus
Type: Gene Ontology causal activity model
Rationale: Authors investigate the role of Chmp2b by using a control or Chmp2b-targeting shRNA. Hippocampal 16DIV cultures were transfected with these constructs and neurons were analyzed 2 days later. Depletion of Chmp2b induced a reduction of the density of postsynaptic spines, an effect that was mimicked by a Chmp2b construct unable to bind endogenous Chmp4b, which suggests the involvement of both proteins in the process. These data was supported by a reduction in the frequency of mEPSCs in neurons transfected with the Chmp2b-shRNA. Moreover, Golgi impregnations of CA1 neurons from WT and KD mice, showed that the total density of spines was significatively reduced in KD animals, which was further confirmed by counting asymmetric synapses in electro micrographs of the hippocampus striatum radiatum. 18/11/2017 Pim - Fig.8 shows the involvement of Chmp2b in the stimulus dependent (cLTP) change in spine morphology.. Experimental description: M&M: -Pregnant Oncins France souche A (OFA; a substrain of Sprague Dawley) rats (Charles River) were used for primary neuron cultures, and 2-month-old OFA rats of both sexes were used for biochemical analysis of brain tissue. -The pSuper-mCherry vector was described by Belly et al. (2010) and expresses the inserted shRNA together with mCherry. The Chmp2b-specific shRNA (Lee et al., 2007; Belly et al., 2010) and the GFP-specific shRNA [previously shown by Alvarez et al. (2006). -Three-month-old male C57BL/6 mice and 1.3-month-old female Chmp2b KO mice (here called KD mice since knock-out is incomplete; Ghazi-Noori et al., 2012) or female WT littermates (on C57BL/6 background) were used for immunohistochemistry and electron microscopy (EM) studies. From Berry et al., 2010: The shRNA targeted the rat CHMP2B sequence at positions 578-596 (5'-GACACTACAAACAATGCAG-3') according to Lee et al. (Lee et al., 2007) and the encoding oligonucleotide was cloned between the HindIII and BglII sites of pSuper-mCherry. 18/11/2017 - Overexpressed Chmp2b protien is of human species. Traced back to PMID:20699355: " The wild-type human CHMP2B cDNA was cloned from HeLa cells by RT-PCR..."

Annotated activities:
1. activity of Chmp2b [RNAi, confocal microscopy, over expression analysis, patch-clamp recording: PMID 25698751]
   part of: regulation of modification of postsynaptic structure (occurs in glutamatergic synapse (part of hippocampal formation)) [PMID 25698751]

Gene products: Chmp2b